MNXR157447: Fe-coproporphyrin III oxidase/dehydrogenase

Reaction: Fe-Coproporphyrin III (MNXM1092975) + 2 S-adenosyl-L-methionine (MNXM1363767) = 2 5'-deoxyadenosine (MNXM1103313) + 2 CO2 (MNXM13) + heme b (MNXM249) + 2 L-methionine (MNXM738804)
Not balanced or not checked.

The same reaction in each source database:
- BiGG FECPP3O (Fe-coproporphyrin III oxidase/dehydrogenase): 2 CO2 CO2 + 2 5'-Deoxyadenosine + 4 H+ + 2 L-Methionine + Protoheme C34H30FeN4O4 = 2 S-Adenosyl-L-methionine + Fe-Coproporphyrin III
